MNXR161522: Phospholipid: diacylglycerol acyltransferase (18:2(9Z,12Z)/20:5(5Z,8Z,11Z,14Z,17Z)/20:4(5Z,8Z,11Z,14Z))

Reaction: 1,2-Diacyl-sn-glycerol(18:2(9Z,12Z)/20:5(5Z,8Z,11Z,14Z,17Z)) (MNXM1091559) + Phosphatidylcholine(20:5(5Z,8Z,11Z,14Z,17Z)/20:4(5Z,8Z,11Z,14Z)) (MNXM1093805) = 1-20:5(5Z,8Z,11Z,14Z,17Z)-2-lysophosphatidylcholine (MNXM1091654) + Triacylglycerol (18:2(9Z,12Z)/20:5(5Z,8Z,11Z,14Z,17Z)/20:4(5Z,8Z,11Z,14Z)) (MNXM1094225)
Not balanced or not checked.
Compounds:
- 1,2-Diacyl-sn-glycerol(18:2(9Z,12Z)/20:5(5Z,8Z,11Z,14Z,17Z)) (MNXM1091559; biggM:12dgr182n6205n3)
- Phosphatidylcholine(20:5(5Z,8Z,11Z,14Z,17Z)/20:4(5Z,8Z,11Z,14Z)) (MNXM1093805; biggM:pc205n3204n6)
- 1-20:5(5Z,8Z,11Z,14Z,17Z)-2-lysophosphatidylcholine (MNXM1091654; biggM:1agpc205)
- Triacylglycerol (18:2(9Z,12Z)/20:5(5Z,8Z,11Z,14Z,17Z)/20:4(5Z,8Z,11Z,14Z)) (MNXM1094225; biggM:tag182n6205n3204n6)

The same reaction in each source database:
- BiGG PLDAGAT_LNA_EPA_ARA_PC_7_c (Phospholipid: diacylglycerol acyltransferase (18:2(9Z,12Z)/20:5(5Z,8Z,11Z,14Z,17Z)/20:4(5Z,8Z,11Z,14Z))): 1-20:5(5Z,8Z,11Z,14Z,17Z)-2-lysophosphatidylcholine + Triacylglycerol (18:2(9Z,12Z)/20:5(5Z,8Z,11Z,14Z,17Z)/20:4(5Z,8Z,11Z,14Z)) = Phosphatidylcholine(20:5(5Z,8Z,11Z,14Z,17Z)/20:4(5Z,8Z,11Z,14Z)) + 1,2-Diacyl-sn-glycerol(18:2(9Z,12Z)/20:5(5Z,8Z,11Z,14Z,17Z))
